Text mining of the figure suggests these Homo sapiens genes: LPA, VEGFC, VEGFD, KDR, VEGFB, LPAR1, PCSK7, AKT2, VEGFA, PGF

Caption: Cancer cells and stromal cells secrete VEGF, which via VEGFR2 stimulates expression of ATX and extracellular LPA production, as well as mRNA levels for LPA1 receptor. The elevated extracellular ATX would increase localized levels of LPA and stimulate LPA signaling, particularly LPA1. Elevated LPA1 signaling, in turn, increases Akt2 mRNA levels. Enhanced expression of Akt2 has been associated with cancer progression, cellular migration and promotion of epithelial-mesenchymal transition.
Paper: Autotaxin signaling via lysophosphatidic acid receptors contributes to vascular endothelial growth factor-induced endothelial cell migration. Malgorzata M. Ptaszynska, et al. Mol Cancer Res. ;8(3):309-321. PMC2841699, F8
Pathway figure: Autotaxin signaling via lysophosphatidic acid receptors contributes to vascular endothelial growth factor-induced endothelial cell migration
